MAP/microtubule affinity-regulating kinase
KEGG ortholog K08798
Symbol: MARK
EC: 2.7.11.1

Diseases
* Autosomal dominant intellectual developmental disorder (H00773)
* Visual impairment and progressive phthisis bulbi (H02775)

Functional classification
* KEGG Orthology (KO) > Brite Hierarchies > Protein families: metabolism > Protein kinases
* KEGG Orthology (KO) > Brite Hierarchies > Protein families: signaling and cellular processes > Cytoskeleton proteins
* Enzymes > 2. Transferases > 2.7  Transferring phosphorus-containing groups > 2.7.11  Protein-serine/threonine kinases > 2.7.11.1  non-specific serine/threonine protein kinase
* Protein kinases > Serine/threonine kinases: CAMK group > CAMKL family
* Cytoskeleton proteins > Eukaryotic cytoskeleton proteins > Microtubules > Tubulin-binding proteins > Others

Genes in model organisms
* Homo sapiens (human): MARK2, MARK1, MARK3, MARK4
* Mus musculus (house mouse): Mark2, Mark3, Mark1, Mark4
* Drosophila melanogaster (fruit fly): KP78b, KP78a
* Caenorhabditis elegans (nematode): par-1
* Rattus norvegicus (rat): Mark1, Mark3, Mark2, Mark4
* Danio rerio (zebrafish): mark1, mark2b, mark3a, mark2a, mark4a, mark4b, mark3b

References
* Dequiedt F et al. New role for hPar-1 kinases EMK and C-TAK1 in regulating localization and activity of class IIa histone deacetylases. Mol Cell Biol 26:7086-102 (2006) doi:10.1128/MCB.00231-06
* Biernat J et al. Protein kinase MARK/PAR-1 is required for neurite outgrowth and establishment of neuronal polarity. Mol Biol Cell 13:4013-28 (2002) doi:10.1091/mbc.02-03-0046
